Pathway figure: Dexrazoxane inhibits the growth of esophageal squamous cell carcinoma by attenuating SDCBP/MDA-9/syntenin-mediated EGFR-PI3K-Akt pathway activation
Paper: Dexrazoxane inhibits the growth of esophageal squamous cell carcinoma by attenuating SDCBP/MDA-9/syntenin-mediated EGFR-PI3K-Akt pathway activation. Ruijuan Du, et al. Sci Rep. 2024;14:9167. PMC11035576, F7
Candidate Homo sapiens genes, from OCR of the figure and alias matching: EGFR, SDCBP, PIK3CA, PIK3CB, PIK3CD, PIK3CG, PIK3R3, PIK3R4, PIK3R5, PIK3R6, PIK3R1, PIK3R2, AKT1, AKT2, AKT3

Caption: A proposed scheme illustrating the effect and mechanism of dexrazoxane on ESCC progression. Dexrazoxane targeted PDZ1 domain of SDCBP and attenuated the binding ability between SDCBP and EGFR. Moreover, dexrazoxane impaired EGFR membrane localization and inhibited EGFR/PI3K/Akt pathway. Finally, ESCC progression was inhibited due to decreased cell proliferation, increased cell apoptosis, and cell cycle arrest.
